C8-beta-glucuronosyl-bilirubin-IX alpha (cpd34125) in ModelSEED biochemistry

formula C39H42N4O12, charge -2, mass 758.78; SMILES C=CC1=C(C)/C(=C/c2[nH]c(Cc3[nH]c(/C=C4\NC(=O)C(C)=C4C=C)c(C)c3CCC(=O)O[C@@H]3[C@@H](O)[C@H](O)O[C@H](C(=O)[O-])[C@H]3O)c(CCC(=O)[O-])c2C)NC1=O; InChIKey QLJNQGIWNAYLCS-BSQFLWIKSA-L

Synonyms: bilirubin glucuronoside (C8 isomer); bilirubin monoglucuronide (C8 isomer)

MetaCyc CPD-20932

Formed in:
- UDPglucuronate + Bilirubin <=> UDP + C8-beta-glucuronosyl-bilirubin-IX alpha (rxn40696, EC 2.4.1.17)
Consumed in:
- UDPglucuronate + C8-beta-glucuronosyl-bilirubin-IX alpha <=> UDP + Bilirubin-bisglucuronoside (rxn44754)